A mathematical model (Saccharomyces cerevisiae)

Compartments: univ (size 1) GO:0005623

Species
- Target: initial 10

Reactions
1. ___r1: (nothing) => Target
   rate = ks * (k0 + (dspspkd / ka)^h) / (1 + (dspspkd / ka)^h)
2. ___r2: Target => (nothing)
   rate = __RATE__ * Target
   with __RATE__ = 0.1

Rules and equations
- dspksp = Ksp / 2 * (1 + (s + P) / Ksp - ((1 + (s + P) / Ksp)^2 - 4 * s * P / Ksp^2)^0.5)
- dspspkd = Kd / 2 * (1 + 2 * dspksp / Kd - ((1 + 2 * dspksp / Kd)^2 - 4 * dspksp^2 / Kd^2)^0.5)

Parameters
Kd = 1e-05; Ksp = 0.001; P = 40; h = 2; k0 = 0.1; ka = 40; ks = 10; ku = 0.1; s = 1000

This is Ratushny2012_NF (BioModels BIOMD0000000417).

Organism: Saccharomyces cerevisiae
Publication: PMID 22531117
Annotated as: GO:0006355

This model is from the article:
Asymmetric positive feedback loops reliably control biological responses
Alexander V Ratushny, Ramsey A Saleem, Katherine Sitko, Stephen A Ramsey & John D Aitchison Mol Syst Biol. 2012 Apr 24;8:577. 22531117 ,
Abstract:
Positive feedback is a common mechanism enabling biological systems to respond to stimuli in a switch-like manner. Such systems are often characterized by the requisite formation of a heterodimer where only one of the pair is subject to feedback. This ASymmetric Self-UpREgulation (ASSURE) motif is central to many biological systems, including cholesterol homeostasis (LXRα/RXRα), adipocyte differentiation (PPARγ/RXRα), development and differentiation (RAR/RXR), myogenesis (MyoD/E12) and cellular antiviral defense (IRF3/IRF7). To understand why this motif is so prevalent, we examined its properties in an evolutionarily conserved transcriptional regulatory network in yeast (Oaf1p/Pip2p). We demonstrate that the asymmetry in positive feedback confers a competitive advantage and allows the system to robustly increase its responsiveness while precisely tuning the response to a consistent level in the presence of varying stimuli. This study reveals evolutionary advantages for the ASSURE motif, and mechanisms for control, that are relevant to pharmacologic intervention and synthetic biology applications.